EC 5.1.1.1: alanine racemase (BRENDA) (part 4 of 8)
Reaction: L-alanine = D-alanine

Protein in Pseudomonas fluorescens: studied in [Yokoigawa 1993, Okubo 1995, Ju 2011]; soil-borne strain LRB3W1 [Ju 2005b]
Substrates and products in Pseudomonas fluorescens: L-Ala -> D-Ala [Yokoigawa 1993, Okubo 1995]; D-alanine <=> L-alanine [Ju 2005b, Ju 2011]; L-alanine <=> D-alanine [Ju 2005b, Ju 2011]
Cofactors in Pseudomonas fluorescens: pyridoxal 5'-phosphate (2 mol of pyridoxal 5'-phosphate bound per mol of enzyme dimer) [Yokoigawa 1993]; pyridoxal 5'-phosphate [Ju 2011]
KM in Pseudomonas fluorescens: 12.8 mM for D-Ala [Yokoigawa 1993]; 18.9 mM for L-Ala [Yokoigawa 1993]; Km values of L-Ala in the presence of urea at various concentrations [Okubo 1995]; 4.7 mM for D-alanine (pH 7.4, 30°C) [Ju 2005b]; 8.1 mM for L-alanine (pH 7.4, 30°C) [Ju 2005b]; 8.7 mM for D-alanine (pH 7.4, 30°C) [Ju 2005b]; 18.4 mM for L-alanine (pH 7.4, 30°C) [Ju 2005b]; 4.7 mM for D-alanine (in 50 mM potassium phosphate buffer pH 7.4, at 30°C) [Ju 2011]; 8.1 mM for L-alanine (in 50 mM potassium phosphate buffer pH 7.4, at 30°C) [Ju 2011]; 8.7 mM for D-alanine (in 50 mM potassium phosphate buffer pH 7.4, at 30°C) [Ju 2011]; 18.4 mM for L-alanine (in 50 mM potassium phosphate buffer pH 7.4, at 30°C) [Ju 2011]
Specific activity in Pseudomonas fluorescens: 587 µmol/min/mg [Yokoigawa 1993]
Subunits in Pseudomonas fluorescens: dimer (2 * 38000, SDS-PAGE) [Yokoigawa 1993]; dimer (2 * 39000, SDS-PAGE, enzyme shows monomer-dimer equilibrium) [Ju 2005b]; monomer (1 * 39000, SDS-PAGE, 1 * 39700, calculated, enzyme shows monomer-dimer equilibrium) [Ju 2005b]; monomer (1 * 39000, SDS-PAGE, 1 * 39800, calculated, enzyme shows monomer-dimer equilibrium) [Ju 2005b]; homodimer (2 * 40000, SDS-PAGE) [Ju 2011]; homodimer (2 * 38883, calculated from amino acid sequence) [Ju 2011]; homodimer (2 * 38978, calculated from amino acid sequence) [Ju 2011]
Molecular weight in Pseudomonas fluorescens: 38000 Da (2 * 38000, SDS-PAGE) [Yokoigawa 1993]; 76000 Da (gel filtration in presence or absence of 2-mercaptoethanol) [Yokoigawa 1993]; 39000 Da (1 * 39000, SDS-PAGE, 1 * 39700, calculated, enzyme shows monomer-dimer equilibrium) [Ju 2005b]; 39000 Da (1 * 39000, SDS-PAGE, 1 * 39800, calculated, enzyme shows monomer-dimer equilibrium) [Ju 2005b]; 39000 Da (2 * 39000, SDS-PAGE, enzyme shows monomer-dimer equilibrium) [Ju 2005b]; 39700 Da (1 * 39000, SDS-PAGE, 1 * 39700, calculated, enzyme shows monomer-dimer equilibrium) [Ju 2005b]; 39800 Da (1 * 39000, SDS-PAGE, 1 * 39800, calculated, enzyme shows monomer-dimer equilibrium) [Ju 2005b]; 40000 Da (gel filtration) [Ju 2005b]; 80000 Da (gel filtration) [Ju 2005b, Ju 2011]; 38883 Da (2 * 38883, calculated from amino acid sequence) [Ju 2011]; 38978 Da (2 * 38978, calculated from amino acid sequence) [Ju 2011]; 40000 Da (2 * 40000, SDS-PAGE) [Ju 2011]
pH optimum in Pseudomonas fluorescens: 8.3 [Yokoigawa 1993]
Temperature optimum in Pseudomonas fluorescens: 30 °C [Yokoigawa 1993]
Temperature range in Pseudomonas fluorescens: 40 °C (0°C: about 25% of maximal activity, 40°C: about 45% of maximal activity) [Yokoigawa 1993]
pH stability in Pseudomonas fluorescens: 8.3-10.5 (1 h, 0°C, stable) [Okubo 1995]
Thermal stability in Pseudomonas fluorescens: 20 °C (1 h, stable) [Yokoigawa 1993]; 30 °C (over 30°C, 1 h, quick loss of activity) [Yokoigawa 1993, Okubo 1995]; 30 °C (5 min, about 50% loss of activity after incubation with 0.08% SDS, 1 M guanidine hydrochloride, 4 M urea, 45% ethanol or 50% dimethyl sulfoxide) [Okubo 1995]
Stability in Pseudomonas fluorescens: 5 min, about 50% loss of activity after incubation with 0.08% SDS, 1 M guanidine hydrochloride, 4 M urea, 45% ethanol or 50% dimethyl sulfoxide [Okubo 1995]; denatured by urea in two transition phases, dissociation of pyridoxal 5'-phosphate with 4.0 M urea, unfolding with 5.5 M urea [Okubo 1995]
Storage in Pseudomonas fluorescens: -20°C, stable for 1 month [Yokoigawa 1993]; 4°C, stable for 1 week [Yokoigawa 1993]
Cloning in Pseudomonas fluorescens: strain has one single enzyme gene, expression in Escherichia coli with His-tag [Ju 2005b]; expressed in Escherichia coli BL21(DE3) cells [Ju 2011]
Names used in Pseudomonas fluorescens: DadX [Ju 2011]

Protein in Alkalihalophilus pseudofirmus: dadX (B3VI72) [Ju 2009a, Ju 2009b, Dong 2018]
Natural substrates and products in Alkalihalophilus pseudofirmus: L-alanine <=> D-alanine [Dong 2018]
Substrates and products in Alkalihalophilus pseudofirmus: L-alanine <=> D-alanine [Ju 2009b]; D-alanine <=> L-alanine (reversible racemization) [Dong 2018]; L-alanine <=> D-alanine (reversible racemization) [Dong 2018]
Cofactors in Alkalihalophilus pseudofirmus: pyridoxal 5'-phosphate (PLP is bound to the enzyme, adding PLP during developement of enzyme or to an assay is not necessary) [Ju 2009a, Ju 2009b]; pyridoxal 5'-phosphate (PLP, dependent on) [Dong 2018]
KM in Alkalihalophilus pseudofirmus: 14.91 mM for D-alanine [Ju 2009b]; 41.79 mM for L-alanine [Ju 2009b]; enzyme kinetics analysis [Dong 2018]; 20.78 mM for D-alanine (pH 10.5, 40°C, recombinant wild-type enzyme) [Dong 2018]; 56.17 mM for L-alanine (pH 10.5, 40°C, recombinant wild-type enzyme) [Dong 2018]
Specific activity in Alkalihalophilus pseudofirmus: 3708 µmol/min/mg (substrate is D-alanine) [Ju 2009b]; 10500 µmol/min/mg (substrate is L-alanine) [Ju 2009b]
Function in Alkalihalophilus pseudofirmus: malfunction (enzyme Alr inhibition is lethal to prokaryotes) [Dong 2018]; enzyme molecular structure analysis. The conserved residues at the substrate entryway and the salt bridge at the dimer interface are critical for enzyme activity [Dong 2018]; physiological function (alanine racemase (Alr) is a pyridoxal 5'-phosphate-dependent (PLP) enzyme that catalyzes a reversible racemization between the enantiomers of alanine. D-Alanine is an indispensable constituent in the biosynthesis of bacterial cell-wall peptidoglycan) [Dong 2018]
Localisation in Alkalihalophilus pseudofirmus: exosporium [Ju 2009b]
Source tissue in Alkalihalophilus pseudofirmus: spore [Ju 2009b]
Variants in Alkalihalophilus pseudofirmus: D318K (site-directed mutagenesis, almost inactive mutant, the mutant shows an altered structure compared to the wild-type enzyme) [Dong 2018]; D43K (site-directed mutagenesis, the mutant shows an altered structure and reduced activity compared to the wild-type enzyme) [Dong 2018]; D70K (site-directed mutagenesis, the mutant shows an altered structure and reduced activity compared to the wild-type enzyme) [Dong 2018]; E134K (site-directed mutagenesis, almost inactive mutant, the mutant shows an altered structure compared to the wild-type enzyme) [Dong 2018]; E71K (site-directed mutagenesis, almost inactive mutant, the mutant shows an altered structure compared to the wild-type enzyme) [Dong 2018]
Subunits in Alkalihalophilus pseudofirmus: dimer (2 * 41000, gel filtration and dynamic light scattering) [Ju 2009b]; homodimer (enzyme molecular structure analysis, the tertiary structure of DadXOF4 is a homodimer comprised of two monomers that interact in a head-to-tail manner. Each monomer is composed of two domains, an eight-stranded alpha/beta-barrel at the N-terminus and a C-terminal domain essentially composed of beta-strands. The dimer interface of DadXOF4 is formed by five pairs of salt bridges, i.e. Asp43-Lys360', Asp70-Lys2', Glu71-Arg361', Glu134-Arg259', and Asp318-Lys41') [Dong 2018]
Molecular weight in Alkalihalophilus pseudofirmus: 40000 Da (SDS-PAGE) [Ju 2009a]; 41000 Da (SDS-PAGE) [Ju 2009b]; 87000 Da (gel filtration) [Ju 2009b]; 45000 Da (mutant E71K, gel filtration) [Dong 2018]; 48000 Da (mutant E134K, gel filtration) [Dong 2018]; 49000 Da (mutant D318K, gel filtration) [Dong 2018]; 69000 Da (mutant D70K, gel filtration) [Dong 2018]; 76000 Da (mutant D43K, gel filtration) [Dong 2018]; 78630 Da (recombinant wild-type enzyme, gel filtration) [Dong 2018]; 80640 Da (sequence calculation, wild-type enzyme) [Dong 2018]
pH optimum in Alkalihalophilus pseudofirmus: 10.5 [Ju 2009b, Dong 2018]
pH range in Alkalihalophilus pseudofirmus: 7.5-12.5 (at pH 7.5 and at pH 12.5 activity is just under 40%, at pH 7 and at pH 13 the enzyme is inactive) [Ju 2009b]
Temperature optimum in Alkalihalophilus pseudofirmus: 40 °C [Ju 2009b, Dong 2018]
Temperature range in Alkalihalophilus pseudofirmus: 70 °C (between 20 to 50°C the enzyme activity is 75-100%, at 0°C activity is about 28% and at 70°C activity is 20%) [Ju 2009b]
Crystal structure in Alkalihalophilus pseudofirmus: using the hanging-drop vapour diffusion method at 291 K [Ju 2009a]; purified enzyme, hanging drop vapour diffusion, method, X-ray diffraction structure determination and analysis at 1.8 A resolution, molecular replacement method using the crystal structure of native alanine racemase from Bacillus stearothermophilus as search model, PDB ID 1SFT [Dong 2018]
Cloning in Alkalihalophilus pseudofirmus: subcloned in a D-alanine auxotrophic Escherichia coli strain MB2795 and in Escherichia coli BL21(DE3) [Ju 2009a, Ju 2009b]; gene dadX, recombinant expression of wild-type and mutant enzymes [Dong 2018]
Purification in Alkalihalophilus pseudofirmus: recombinant wild-type and mutant enzymes [Dong 2018]
Application in Alkalihalophilus pseudofirmus: drug development (the enzyme is an attractive target for designing antibacterial drugs) [Dong 2018]
Names used in Alkalihalophilus pseudofirmus: alanine racemase [Ju 2009a, Ju 2009b]; dadXOF4 [Ju 2009a, Ju 2009b, Dong 2018]; ALR [Dong 2018]

Protein in Penaeus monodon: studied in [Fujita 1997, Uo 2001b, Yoshikawa 2002]
Substrates and products in Penaeus monodon: L-Ala -> D-Ala [Fujita 1997]; L-Ala <=> D-Ala (highly specific for Ala) [Uo 2001b]; L-Ser -> D-Ser (at 0.5% of the activity with L-Ala) [Uo 2001b]; L-Ala <=> D-Ala [Yoshikawa 2002]
Cofactors in Penaeus monodon: FAD (not required as cofactor, slight activation at low concentrations, inhibition at high concentrations) [Fujita 1997]; pyridoxal 5'-phosphate (not required as cofactor, slight activation at low concentrations, inhibition at high concentrations) [Fujita 1997]; pyridoxal 5'-phosphate (enzyme is dependent on) [Uo 2001b]
Activators (+) in Penaeus monodon: activated in presence of monovalent anions including Cl- [Uo 2001b]; pyridoxal 5'-phosphate (0.02 mM, activation to 108% of control in the direction of D-Ala formation, activation to 124% of control in the direction of L-Ala formation) [Yoshikawa 2002]
Inhibitors (-) in Penaeus monodon: FAD (slight activation at low concentrations, inhibition at high concentrations) [Fujita 1997]; NaCl (slight inhibition above 600 mM) [Fujita 1997]; pyridoxal 5'-phosphate (slight activation at low concentrations, inhibition at high concentrations) [Fujita 1997]; pyruvate [Fujita 1997]; Aminooxyacetate (1 mM, complete inhibition, both directions) [Yoshikawa 2002]; hydroxylamine (1 mM, complete inhibition, both directions) [Yoshikawa 2002]
KM in Penaeus monodon: 119 mM for D-Ala [Fujita 1997]; 24 mM for D-Ala [Uo 2001b]; 50 mM for L-Ala [Uo 2001b]; 167 mM for L-Ala (pH 8.5, 37°C) [Yoshikawa 2002]; 179 mM for D-Ala (pH 8.5, 37°C) [Yoshikawa 2002]
kcat in Penaeus monodon: 2314 s-1 for D-Ala (pH 8.5, 37°C) [Yoshikawa 2002]; 2589 s-1 for L-Ala (pH 8.5, 37°C) [Yoshikawa 2002]
Specific activity in Penaeus monodon: 567 µmol/min/mg [Fujita 1997]; 2807 µmol/min/mg [Yoshikawa 2002]
Source tissue in Penaeus monodon: muscle [Fujita 1997, Yoshikawa 2002]
Subunits in Penaeus monodon: dimer (2 * 41000) [Uo 2001b]; dimer (2 * 44000, SDS-PAGE) [Yoshikawa 2002]
Molecular weight in Penaeus monodon: 85000 Da (HPLC gel filtration) [Fujita 1997]; 41000 Da (2 * 41000) [Uo 2001b]; 44000 Da (2 * 44000, SDS-PAGE) [Yoshikawa 2002]; 90000 Da (gel filtration) [Yoshikawa 2002]
pH optimum in Penaeus monodon: 8.5 [Fujita 1997]; 9.5 (formation of D-Ala) [Yoshikawa 2002]; 10 (formation of L-Ala) [Yoshikawa 2002]
pH range in Penaeus monodon: 7-9.5 (7.0: about 45% of maximal activity, 9.5: about 95% of maximal activity) [Fujita 1997]; 7-11 (pH 7.0: about 40% of maximal activity in formation of D-Ala, about 50% of maximal activity in formation of L-Ala, pH 11: about 95% of maximal activity in formation of L-Ala and D-Ala) [Yoshikawa 2002]
Temperature optimum in Penaeus monodon: 35-40 °C [Fujita 1997]; 37 °C (formation of L-Ala or D-Ala) [Yoshikawa 2002]
Temperature range in Penaeus monodon: 20-50 °C (20°C: about 60% of maximal activity, 50°C, about 35% of maximal activity) [Fujita 1997]; 25-50 °C (25°C: about 65% of maximal activity, formation of L-Ala or D-Ala, 50°C: about 50% of maximal activity in formation of D-Ala, about 60% of maximal activity in formation of L-Ala) [Yoshikawa 2002]
Thermal stability in Penaeus monodon: 40-50 °C (pH 8.0, 5 min, sharp decrease of activity between 40°C and 50°C) [Fujita 1997]; 60 °C (pH 8.0, 5 min, almost complete inactivation) [Fujita 1997]
Stability in Penaeus monodon: stabilized in presence of monovalent anions including Cl- [Uo 2001b]
Storage in Penaeus monodon: enzyme loses about 20% of activity during storage for 20 days at -20°C, 0°C and 5°C [Fujita 1997]
Purification in Penaeus monodon: partial [Fujita 1997]

Protein in Pseudomonas putida: studied in [Yoshimura 1992, Ju 2011, Liu 2012]
Substrates and products in Pseudomonas putida: L-Ala -> D-Ala [Yoshimura 1992]; D-alanine <=> L-alanine [Ju 2011]; L-alanine <=> D-alanine [Ju 2011]; L-alanine -> D-alanine (optimal substrate for alanine racemase) [Liu 2012]; L-isoleucine -> D-isoleucine [Liu 2012]; the enzyme is only specific to L-alanine and L-isoleucine, and does not catalyze isomerization the other amino acids [Liu 2012]
Cofactors in Pseudomonas putida: pyridoxal 5'-phosphate [Ju 2011, Liu 2012]
Metals and ions in Pseudomonas putida: Ca2+ (slight activation at 1 mM) [Liu 2012]; Co2+ (120% activity at 1 mM) [Liu 2012]; Fe2+ (slight activation at 1 mM) [Liu 2012]; Mg2+ (slight activation at 1 mM) [Liu 2012]; Mn2+ (130% activity at 1 mM) [Liu 2012]; not influenced by 1 mM Zn2+ or Sn2+ [Liu 2012]; Ni2+ (slight activation at 1 mM) [Liu 2012]; Sr2+ (158% activity at 1 mM) [Liu 2012]
Inhibitors (-) in Pseudomonas putida: Cu2+ (40% residual activity at 1 mM) [Liu 2012]
KM in Pseudomonas putida: 7.3 mM for D-alanine (in 50 mM potassium phosphate buffer pH 7.4, at 30°C) [Ju 2011]; 7.4 mM for L-alanine (in 50 mM potassium phosphate buffer pH 7.4, at 30°C) [Ju 2011]; 10.34 mM for L-alanine (at pH 9.0 and 37°C) [Liu 2012]
kcat in Pseudomonas putida: 70.63 s-1 for L-alanine (at pH 9.0 and 37°C) [Liu 2012]
Specific activity in Pseudomonas putida: 11.5 µmol/min/mg (crude extract, using L-alanine as substrate, at pH 9.0 and 37°C) [Liu 2012]; 16.5 µmol/min/mg (after 3.7fold purification, using L-isoleucine as substrate, at pH 9.0 and 37°C) [Liu 2012]; 42.6 µmol/min/mg (after 3.7fold purification, using L-alanine as substrate, at pH 9.0 and 37°C) [Liu 2012]
Subunits in Pseudomonas putida: homodimer (2 * 40000, SDS-PAGE) [Ju 2011]; homodimer (2 * 38765, calculated from amino acid sequence) [Ju 2011]; monomer (1 * 43000, SDS-PAGE) [Liu 2012]; monomer (1 * 44217, calculated from amino acid sequence) [Liu 2012]
Molecular weight in Pseudomonas putida: 38765 Da (2 * 38765, calculated from amino acid sequence) [Ju 2011]; 40000 Da (2 * 40000, SDS-PAGE) [Ju 2011]; 80000 Da (gel filtration) [Ju 2011]; 42370 Da (gel filtration) [Liu 2012]; 43000 Da (1 * 43000, SDS-PAGE) [Liu 2012]; 44217 Da (1 * 44217, calculated from amino acid sequence) [Liu 2012]; 44220 Da (calculated from amino acid sequence) [Liu 2012]
pH optimum in Pseudomonas putida: 9 [Liu 2012]
Temperature optimum in Pseudomonas putida: 37 °C [Liu 2012]
Temperature range in Pseudomonas putida: 25-50 °C [Liu 2012]
pH stability in Pseudomonas putida: 7-11 (when the enzyme is incubated at 37°C in 100 mM sodium acetate, 100 mM sodium phosphate, 100 mM Tris/HCl, and 100 mM borate/NaOH buffer for 30 min, more than 80% of the initial activity is retained at pH 7.0-11.0) [Liu 2012]
Thermal stability in Pseudomonas putida: 25-80 °C (95% activity at 25°C, 80% activity at 40°C, less than 20% activity at 50°C, less than 10% activity at 60 and 70°C, inactive at 80°C) [Liu 2012]
Cloning in Pseudomonas putida: expressed in Escherichia coli BL21(DE3) cells [Ju 2011]; expressed in Escherichia coli BL21 cells [Liu 2012]
Purification in Pseudomonas putida: Ni2+-NTA column chromatography and Sephacryl S-200 gel filtration [Liu 2012]
Names used in Pseudomonas putida: DadX [Ju 2011]; ALR [Liu 2012]

Protein in Clostridioides difficile: alr2 (Q180W0) (strain 630 is virulent and multidrug-resistant) [Asojo 2014]; alr2 (Q180W0) (i.e. Clostridium difficile strain UK1) [Shrestha 2017]
Natural substrates and products in Clostridioides difficile: L-alanine <=> D-alanine [Asojo 2014, Shrestha 2017]; Alr2 can interconvert L- and D-serine and Alr2 binds to L- and D-serine with 2fold weaker affinity to that of L- and D-alanine, cf. EC 5.1.1.18 [Shrestha 2017]
Substrates and products in Clostridioides difficile: L-alanine <=> D-alanine (reversible racemization) [Asojo 2014]; Alr2 converts L-serine to an approximately equal amount of D-serine. When tested with D-serine, Alr2 does not convert as much, and nearly 75% of the D-serine remains in the D-form [Shrestha 2017]
Cofactors in Clostridioides difficile: pyridoxal 5'-phosphate [Asojo 2014]; pyridoxal 5'-phosphate (dependent on) [Shrestha 2017]
Inhibitors (-) in Clostridioides difficile: D-cycloserine (active site bound inhibitor, binding structure, overview) [Asojo 2014]
KM in Clostridioides difficile: Michaelis-Menten kinetics [Asojo 2014]; 5.4 mM for D-alanine (pH 8.5, temperature not specified in the publication, recombinant mutant K271T) [Asojo 2014]; 7 mM for D-alanine (pH 8.5, temperature not specified in the publication, recombinant wild-type enzyme) [Asojo 2014]; 13.8 mM for L-alanine (pH 8.5, temperature not specified in the publication, recombinant mutant K271T) [Asojo 2014]; 17.6 mM for L-alanine (pH 8.5, temperature not specified in the publication, recombinant wild-type enzyme) [Asojo 2014]; 0.046 mM for L-alanine (pH 7.5, 37°C, recombinant mutant K39A) [Shrestha 2017]; 0.064 mM for L-alanine (pH 7.5, 37°C, recombinant wild-type enzyme) [Shrestha 2017]
kcat in Clostridioides difficile: 19.25 s-1 for D-alanine (pH 8.5, temperature not specified in the publication, recombinant wild-type enzyme) [Asojo 2014]; 59.3 s-1 for L-alanine (pH 8.5, temperature not specified in the publication, recombinant wild-type enzyme) [Asojo 2014]; 1298.4 s-1 for D-alanine (pH 8.5, temperature not specified in the publication, recombinant mutant K271T) [Asojo 2014]; 3275.5 s-1 for L-alanine (pH 8.5, temperature not specified in the publication, recombinant mutant K271T) [Asojo 2014]
Function in Clostridioides difficile: analysis of the enzyme structure, active site structure, and intermolecular interactions, structure comparisons, overview. The N-terminal and C-terminal domains of all reported Alr structures are connected by a short hinge region, but the hinge angles between the N- and C-terminal of Alrs vary [Asojo 2014]; physiological function (alanine racemase (Alr) is a pyridoxal 5'-phosphate (PLP)-dependent enzyme that catalyzes the reversible racemization of L- and D-alanine. D-alanine is an essential component of the bacterial cell-wall peptidoglycan) [Asojo 2014]; Alr2 racemase is the sixth most highly expressed gene during Clostridium difficile spore formation [Shrestha 2017]; physiological function (many endospore-forming bacteria embed alanine racemases into their spore coats, and these enzymes are thought to convert the L-alanine germinant into D-alanine, a spore germination inhibitor. Clostridium difficile spores can respond to a diverse set of amino acid co-germinants and Alr2 can accommodate serine as a substrate. L-alanine is a co-germinant, and D-alanine also functions as a co-germinant. L- and D-serine are also co-germinants for Clostridium difficile spores. Only the L-form of alanine can trigger spore germination when added with taurocholic acid. Gene alr2 is dispensable for germination in response to L-alanine but essential for germination in response to D-alanine) [Shrestha 2017]
Variants in Clostridioides difficile: K39A (site-directed mutagenesis, kinetically inactive mutant, the mutation disrupts the binding of the cofactor that is essential for catalysis (pyridoxal 5'-phosphate), the mutant shows altered binding kinetics with L-alanine and D-alanine, weak binding to L- and D-serine) [Shrestha 2017]; construction of a alr2 knockout mutant RS07 generated by retargeting the pJS107 TargeTron plasmid. Complementation by expression of plasmid pRS89 encoding gene alr2. The alr2 mutant spores more readily germinate in response to L-alanine as a co-germinant, D-alanine also functions as a co-germinant, no germination in presence of taurocholic acid [Shrestha 2017]
Subunits in Clostridioides difficile: homodimer (2 x 43306, recombinant wild-type enzyme, mass spectrometry, 2 * 43279, recombinant mutant enzyme, mass spectrometry) [Asojo 2014]; the enzyme forms a homodimer with two active sites in which the cofactor pyridoxal 5'-phosphate is bound. Intermolecular interactions, overview [Asojo 2014]
Molecular weight in Clostridioides difficile: 80530 Da (mutant enzyme, gel filtration) [Asojo 2014]; 81090 Da (wild-type enzyme, gel filtration) [Asojo 2014]; 86400 Da (mutant enzyme, about, sequence calculation) [Asojo 2014]; 86600 Da (wild-type enzyme, about, sequence calculation) [Asojo 2014]
pH optimum in Clostridioides difficile: 8.5 (assay at) [Asojo 2014]; 7.5 (assay at) [Shrestha 2017]
Temperature optimum in Clostridioides difficile: 37 °C (assay at) [Shrestha 2017]
Crystal structure in Clostridioides difficile: wild-type enzyme in complex with pyridoxal-5'-phosphate or with D-cycloserine, and enzyme mutant K271T in complex with pyridoxal 5'-phosphate, sitting drop vapor diffusion method, mixing of 0.002 ml of 32 m/ml protein in 10 mM PLP, 1 mM TCEP, and 50 mM Tris-HCl, pH 8.0, with 0.0015 ml of reservoir solution containing 0.2 M ammonium sulfate, 0.1 M Bis-Tris, pH 6.5, 25% w/v PEG 3350 for the wild-type/PLP complex, and additional 100 mM cycloserine, 200 mM sodium formate, 20% w/v PEG 3350 for the wild-type enzyme/inhibitor complex, or containing 0.17 M lithium sulfate, 0.085 M Tris-HCl, pH 8.5, 25.5% w/v PEG 4000, and 20% v/v glycerol for the enzyme mutant/PLP complex, X-ray diffraction structure determination and analysis at 2.1-2.6 A resolution [Asojo 2014]
Cloning in Clostridioides difficile: gene alr, sequence comparisons, recombinant expression of codon-optimized wild-type and mutant enzymes in Escherichia coli strain Rosetta 2 (pLysS)DE3, recombinant expression of wild-type and mutant enzymes in Escherichia coli alr/dadX double-knockout mutant strain MB2159, the wild-type and K271T mutant CdAlr proteins are able to complement the D-alanine auxotrophy and restore its growth in D-alanine-free medium [Asojo 2014]; gene alr2, recombinant expression of wild-type and mutant enzymes in Escherichia coli strain BL21(DE3) [Shrestha 2017]
Purification in Clostridioides difficile: recombinant codon-optimized wild-type and mutant enzymes from Escherichia coli strain Rosetta 2 (pLysS) DE3 by anion exchange chromatography, gel filtration, and dialysis [Asojo 2014]; recombinant wild-type and mutant enzymes from Escherichia coli strain BL21(DE3) by nickel affinity chromatography, dialysis, and gel filtration [Shrestha 2017]
Application in Clostridioides difficile: drug development (the enzyme is a potential target for development of antibiotic compounds) [Asojo 2014]
Names used in Clostridioides difficile: ALR [Asojo 2014]; CdAlr [Asojo 2014]; ALR2 [Shrestha 2017]; Alr2 racemase [Shrestha 2017]

Protein in Staphylococcus aureus: alr1 (P63479) [Scaletti 2012]; studied in [Azam 2016]
Natural substrates and products in Staphylococcus aureus: L-alanine <=> D-alanine [Scaletti 2012, Azam 2016]
Cofactors in Staphylococcus aureus: pyridoxal 5'-phosphate (dependent on) [Scaletti 2012]; pyridoxal 5'-phosphate (PLP, dependent on) [Azam 2016]
Inhibitors (-) in Staphylococcus aureus: the active-site binding pocket, dimer interface and active-site entryway of the enzyme are potential targets for structure-aided inhibitor design, formation of a template for structure-based drug-development efforts targeting the enzyme, overview [Scaletti 2012]; (2S)-1-oxo-1-[[(1R)-1-phosphonoethyl]amino]propan-2-yl L-methioninate [Azam 2016]; 1,2,4-thiadiazolidine-3,5-dione [Azam 2016]; alafosfalin (effective in reducing D-alanine pool levels, alafosfalin forms an external aldimine with the bound PLP cofactor, but is neither racemised nor efficiently hydrolyzed and upon formation of the external aldimine, the phosphonate group interacted with putative catalytic residues and thereby renders them unavailable for catalysis) [Azam 2016]; beta-Chloro-D-alanine (effective in the inhibition of bacterial growth) [Azam 2016]; beta-chloro-L-alanine (effective in the inhibition of bacterial growth like that of the D-isomer. But the L-isomer has less specificity towards the concerned Alr enzymes due to its inhibitory activity towards decarboxylase and transaminases. This results in the blockage of the production of essential L-amino acids with a loss of viability of bacterial and mammalial cells) [Azam 2016]; chlorovinylglycine [Azam 2016]; D-cycloserine (competitive inhibitor, importance of N2-structural site in cyloserine for bioactivity) [Azam 2016]; L-Cycloserine (competitive inhibitor, importance of N2-structural site in cyloserine for bioactivity) [Azam 2016]; L-leucyl-N-[(1R)-1-phosphonoethyl]-L-alaninamide [Azam 2016]; L-norvalyl-L-chlorovinylglycine [Azam 2016]; no inhibition by O-carbamoyl-L-serine. N2-substitution of carboxybenzyl-protected derivatives of D,L-cycloserine proceed smoothly with the requisite alkyl halide in the presence of potassium tert-butoxide in dimethylformamide. The synthesised compounds are evaluated for their inhibitory activity against purified Alrs (Alr gene product). Structural modification at the N2 position result in reduced activity in the enzyme assay and underscore the importance of structural modification at N2-position of cycloserine. A compound with CH2CONHOCH3 substituent at (N)-2 position exhibits modest inhibitory activity against purified Alr enzyme from Streptococcus aureus, Ki = 1.16 mM [Azam 2016]; N2-(2-aminodecanoyl)-N-[(1R)-1-phosphonoethyl]-L-alaninamide [Azam 2016]; norleucyl-N-[(1R)-1-phosphonoethyl]-L-alaninamide [Azam 2016]; norvalyl-N-[(1R)-1-phosphonoethyl]-L-alaninamide [Azam 2016]
Inhibitors (-) in Staphylococcus aureus: O-acetyl-D-serine (reversible inhibitor) [Azam 2016]; O-carbamoyl-D-serine [Azam 2016]
Ki in Staphylococcus aureus: 0.073 mM for D-cycloserine (pH and temperature not specified in the publication) [Azam 2016]; 0.073 mM for L-Cycloserine (pH and temperature not specified in the publication) [Azam 2016]; 0.4 mM for alafosfalin (pH and temperature not specified in the publication) [Azam 2016]
IC50 in Staphylococcus aureus: 0.65 mM for D-cycloserine (pH and temperature not specified in the publication) [Azam 2016]; 2.1 mM for L-Cycloserine (pH and temperature not specified in the publication) [Azam 2016]
KM in Staphylococcus aureus: 0.89 mM for D-alanine (pH not specified in the publication, 30°C, recombinant enzyme) [Scaletti 2012]; 2.77 mM for L-alanine (pH not specified in the publication, 30°C, recombinant enzyme) [Scaletti 2012]; Michaelis-Menten kinetics [Azam 2016]; 0.46 mM for D-alanine (pH and temperature not specified in the publication) [Azam 2016]; 0.97 mM for L-alanine (pH and temperature not specified in the publication) [Azam 2016]
Function in Staphylococcus aureus: malfunction (because D-alanine is an essential component of the bacterial cell-wall peptidoglycan, inhibition of alanine racemase is lethal to prokaryotes) [Scaletti 2012]; evolution (alanine racemase is a fold type III pyridoxal 5'-phosphate-dependent amino acid racemase enzyme) [Azam 2016]
Subunits in Staphylococcus aureus: dimer (2 * 42800, recombinant enzyme, SDS-PAGE) [Scaletti 2012]; dimer interfaces for the enzyme is 2510 A2 [Scaletti 2012]
Molecular weight in Staphylococcus aureus: 42800 Da (2 * 42800, recombinant enzyme, SDS-PAGE) [Scaletti 2012]; 73000 Da (recombinant enzyme, dynamic light scattering) [Scaletti 2012]
Temperature optimum in Staphylococcus aureus: 30 °C (assay at) [Scaletti 2012]
Crystal structure in Staphylococcus aureus: purified recombinant enzyme from strain Mu50, sitting drop method, mixing of 12 mg/ml protein in 20 mM Tris-HCl, pH 7.6, with 100 mM sodium acetate trihydrate, pH 5.0, and 1.8 M ammonium sulfate, 7 days, X-ray diffraction structure determination and analysis at 2.15 A resolution, molecular replacement [Scaletti 2012]
Cloning in Staphylococcus aureus: enzyme expression in Escherichia coli strain BL21(DE3)/pMB1978 [Scaletti 2012]
Purification in Staphylococcus aureus: recombinant enzyme from Escherichia coli strain BL21(DE3)/pMB1978 by anion exchange and hydrophobic interaction chromatography, followed by gel filtration and dialysis to over 95% purity [Scaletti 2012]
Names used in Staphylococcus aureus: ALR [Scaletti 2012, Azam 2016]

References:
[Yokoigawa 1993] Yokoigawa, K.; Kawai, H.; Endo, K.; Lim, Y.H.; Esaki, N.; Soda, K. Thermolabile alanine racemase from a psychrotroph, Pseudomonas fluorescens: purification and properties (1993), Biosci. Biotechnol. Biochem., 57, 93-97.
[Yoshimura 1992] Yoshimura, T.; Esaki, N.; Soda, K. Structure and function of alanine racemase (1992), Bull. Inst. Chem. Res. Kyoto Univ., 70, 378-384.
[Okubo 1995] Okubo, Y.; Tomioka, R.; Yokoigawa, K.; Kawai, H. Lability of alanine racemase from a psychrotroph (1995), J. Home Econ. Jpn., 46, 1135-1140.
[Fujita 1997] Fujita, E.; Okuma, E.; Abe, H. Partial purification and properties of alanine racemase from the muscle of black tiger prawn Penaeus monodon (1997), Fish. Sci., 63, 440-445.
[Uo 2001b] Uo, T.; Ueda, M.; Nishiyama, T.; Yoshimura, T.; Esaki, N. Purification and characterization of alanine racemase from hepatopancreas of black-tiger prawn, Penaeus monodon (2001), J. Mol. Catal. B, 12, 137-144.
[Yoshikawa 2002] Yoshikawa, N.; Dhomae, N.; Takio, K.; Abe, H. Purification, properties, and partial amino acid sequences of alanine racemase from the muscle of the black tiger prawn Penaeus monodon (2002), Comp. Biochem. Physiol. B, 133, 445-453.
[Ju 2005b] Ju, J.; Yokoigawa, K.; Misono, H.; Ohnishi, K. Cloning of alanine racemase genes from Pseudomonas fluorescens strains and oligomerization states of gene products expressed in Escherichia coli (2005), J. Biosci. Bioeng., 100, 409-417.
[Ju 2009a] Ju, J.; Qi, J.; Xu, S.; Ohnishi, K.; Benedik, M.J.; Xue, Y.; Ma, Y. Crystallization and preliminary X-ray study of alkaline alanine racemase from Bacillus pseudofirmus OF4 (2009), Acta Crystallogr. Sect. F, 65, 166-168.
[Ju 2009b] Ju, J.; Xu, S.; Wen, J.; Li, G.; Ohnishi, K.; Xue, Y.; Ma, Y. Characterization of endogenous pyridoxal 5-phosphate-dependent alanine racemase from Bacillus pseudofirmus OF4 (2009), J. Biosci. Bioeng., 107, 225-229.
[Ju 2011] Ju, J.; Xu, S.; Furukawa, Y.; Zhang, Y.; Misono, H.; Minamino, T.; Namba, K.; Zhao, B.; Ohnishi, K. Correlation between catalytic activity and monomer-dimer equilibrium of bacterial alanine racemases (2011), J. Biochem., 149, 83-89.
[Liu 2012] Liu, J.; Liu, X.; Shi, Y. Expression, purification, and characterization of alanine racemase from Pseudomonas putida YZ-26 (2012), World J. Microbiol. Biotechnol., 28, 267-274.
[Scaletti 2012] Scaletti, E.R.; Luckner, S.R.; Krause, K.L. Structural features and kinetic characterization of alanine racemase from Staphylococcus aureus (Mu50) (2012), Acta Crystallogr. Sect. D, 68, 82-92.
[Asojo 2014] Asojo, O.A.; Nelson, S.K.; Mootien, S.; Lee, Y.; Rezende, W.C.; Hyman, D.A.; Matsumoto, M.M.; Reiling, S.; Kelleher, A.; Ledizet, M.; Koski, R.A.; Anthony, K.G. Structural and biochemical analyses of alanine racemase from the multidrug-resistant Clostridium difficile strain 630 (2014), Acta Crystallogr. Sect. D, 70, 1922-1933 .
[Dong 2018] Dong, H.; Hu, T.; He, G.; Lu, D.; Qi, J.; Dou, Y.; Long, W.; He, X.; Ju, J.; Su, D. Structural features and kinetic characterization of alanine racemase from Bacillus pseudofirmus OF4 (2018), Biochem. Biophys. Res. Commun., 497, 139-145 .
[Shrestha 2017] Shrestha, R.; Lockless, S.W.; Sorg, J.A. A Clostridium difficile alanine racemase affects spore germination and accommodates serine as a substrate (2017), J. Biol. Chem., 292, 10735-10742 .
[Azam 2016] Azam, M.A.; Jayaram, U. Inhibitors of alanine racemase enzyme a review (2016), J. Enzyme Inhib. Med. Chem., 31, 517-526 .